fadD32 (Long-chain-fatty-acid--AMP ligase FadD32, O53580), Mycobacterium tuberculosis H37Rv

Lipid metabolism enzyme curated in SwissLipids (SLP:000000972). Curated reactions: 3.

1. H+ + dodecanoate + ATP => dodecanoyl-AMP + diphosphate (RHEA:43713)
2. ATP + tetradecanoate + H+ => tetradecanoyl-AMP + diphosphate (RHEA:43705)
3. hexadecanoate + ATP + H+ => diphosphate + hexadecanoyl-AMP (RHEA:43709)